Gpd2 (MGI:MGI:99778)
GO-CAM causal activity model. Organism: Mus musculus.

Annotated activities:
- Gpd2 acts causally upstream of or within camera-type eye development [genetic interaction: PMID 21296886]
- Gpd2 acts causally upstream of or within gluconeogenesis [mutant phenotype: PMID 12093800]
- Gpd2 acts causally upstream of or within glycerol-3-phosphate metabolic process [mutant phenotype: PMID 12093800]
- Gpd2 acts causally upstream of or within multicellular organism growth [genetic interaction: PMID 21296886]
Other statements:
- Gpd2 (located in mitochondrial inner membrane) [high throughput direct assay: PMID 12865426]
- Gpd2 (located in mitochondrion (part of brain)) [high throughput direct assay: PMID 14651853]
- Gpd2 (located in mitochondrion (part of heart)) [high throughput direct assay: PMID 14651853]
- Gpd2 (located in mitochondrion (part of liver)) [high throughput direct assay: PMID 14651853]
- Gpd2 (located in mitochondrion (part of metanephros)) [high throughput direct assay: PMID 14651853]
- Gpd2 (located in mitochondrion) [high throughput direct assay: PMID 18614015]